Caption: Schematic representation of the methodology for testing paracrine effect of soluble factors in DSV-infected cells on uninfected recipient cells.
Paper: Notch Signaling Pathway Is Activated by Sulfate Reducing Bacteria. Sudha B. Singh, et al. Front Cell Infect Microbiol. 2021;11:695299. PMC8319767, F6
Pathway figure: Notch Signaling Pathway Is Activated by Sulfate Reducing Bacteria
